Curated chemical-gene interactions, Comparative Toxicogenomics Database (part 2 of 22)
Organism: Rattus norvegicus

- [Blood Glucose deficiency co-treated with the compound deficiency] results in increased expression of ARG1 mRNA (PMID 29560022)
- HU 308 promotes the reaction [[Blood Glucose deficiency co-treated with the compound deficiency] results in increased expression of ARG1 mRNA] (PMID 29560022)
- iodopravadoline inhibits the reaction [peoniflorin promotes the reaction [[Blood Glucose deficiency co-treated with the compound deficiency] results in increased expression of ARG1 mRNA]] (PMID 29560022)
- [the compound deficiency co-treated with Blood Glucose deficiency co-treated with Particulate Matter] results in increased expression of ARG1 mRNA (PMID 33729688)
- peoniflorin promotes the reaction [[Blood Glucose deficiency co-treated with the compound deficiency] results in increased expression of ARG1 mRNA] (PMID 29560022)
- [the compound deficiency co-treated with Blood Glucose deficiency co-treated with Particulate Matter] results in increased expression of ARHGAP45 mRNA (PMID 33729688)
- [the compound deficiency co-treated with Blood Glucose deficiency co-treated with Particulate Matter] results in increased expression of ARID3A mRNA (PMID 33729688)
- [dan-shen root extract co-treated with Andrographis paniculata extract] inhibits the reaction [[the compound deficiency co-treated with Blood Glucose deficiency co-treated with Particulate Matter] results in decreased expression of ARL2BP mRNA] (PMID 33729688)
- [the compound deficiency co-treated with Blood Glucose deficiency co-treated with Particulate Matter] results in decreased expression of ARL2BP mRNA (PMID 33729688)
- ARL4D protein results in decreased susceptibility to [the compound deficiency co-treated with Glucose deficiency] (PMID 21124846)
- [the compound deficiency co-treated with Glucose deficiency] results in increased expression of ARL4D mRNA (PMID 21124846)
- [the compound deficiency co-treated with Blood Glucose deficiency co-treated with Particulate Matter] results in increased expression of ARRB1 mRNA (PMID 33729688)
- [the compound deficiency co-treated with Blood Glucose deficiency co-treated with Particulate Matter] results in decreased expression of ART5 mRNA (PMID 33729688)
- [the compound deficiency co-treated with Blood Glucose deficiency co-treated with Particulate Matter] results in increased expression of ASNS mRNA (PMID 33729688)
- [the compound deficiency co-treated with Blood Glucose deficiency co-treated with Particulate Matter] results in decreased expression of ASPN mRNA (PMID 33729688)
- ATAD1 protein results in decreased susceptibility to [the compound deficiency co-treated with Glucose deficiency] (PMID 21124846)
- sanggenone C inhibits the reaction [the compound deficiency results in decreased expression of ATG5 mRNA] (PMID 28983604)
- ATL1 protein results in decreased susceptibility to [the compound deficiency co-treated with Glucose deficiency] (PMID 21124846)
- Antigen-Antibody Complex inhibits the reaction [[the compound deficiency co-treated with Glucose deficiency] results in decreased expression of and affects the localization of ATP1A1 protein] (PMID 29702141)
- [the compound deficiency co-treated with Glucose deficiency] results in decreased expression of and affects the localization of ATP1A1 protein (PMID 29702141)
- [the compound deficiency co-treated with Blood Glucose deficiency co-treated with Particulate Matter] results in increased expression of ATP1A3 mRNA (PMID 33729688)
- Trimetazidine inhibits the reaction [the compound deficiency results in decreased expression of ATP2A2 mRNA] (PMID 25937560)
- [the compound deficiency co-treated with Blood Glucose deficiency co-treated with Particulate Matter] results in increased expression of ATP2B4 mRNA (PMID 33729688)
- 15-Hydroxy-11 alpha,9 alpha-(epoxymethano)prosta-5,13-dienoic Acid inhibits the reaction [notoginsenoside R1 inhibits the reaction [[the compound co-treated with [the compound deficiency co-treated with Glucose deficiency]] results in decreased expression of ATP5F1D protein]] (PMID 25305180)
- notoginsenoside R1 inhibits the reaction [[the compound co-treated with [the compound deficiency co-treated with Glucose deficiency]] results in decreased expression of ATP5F1D protein] (PMID 25305180)
- [the compound co-treated with [the compound deficiency co-treated with Glucose deficiency]] results in decreased expression of ATP5F1D protein (PMID 25305180)
- Y 27632 inhibits the reaction [[the compound co-treated with [the compound deficiency co-treated with Glucose deficiency]] results in decreased expression of ATP5F1D protein] (PMID 25305180)
- [dan-shen root extract co-treated with Andrographis paniculata extract] inhibits the reaction [[the compound deficiency co-treated with Blood Glucose deficiency co-treated with Particulate Matter] results in decreased expression of AURKB mRNA] (PMID 33729688)
- [the compound deficiency co-treated with Blood Glucose deficiency co-treated with Particulate Matter] results in decreased expression of AURKB mRNA (PMID 33729688)
- [the compound deficiency co-treated with Blood Glucose deficiency co-treated with Particulate Matter] results in increased expression of B3GALT2 mRNA (PMID 33729688)
- [the compound deficiency co-treated with Blood Glucose deficiency co-treated with Particulate Matter] results in increased expression of B430306N03RIKL mRNA (PMID 33729688)
- [Antagomirs results in decreased expression of MIR30C1 mRNA] inhibits the reaction [[[the compound deficiency co-treated with Blood Glucose deficiency] co-treated with [the compound co-treated with Blood Glucose]] results in decreased expression of BACH1 mRNA] (PMID 34217758)
- [Antagomirs results in decreased expression of MIR30C1 mRNA] inhibits the reaction [[[the compound deficiency co-treated with Blood Glucose deficiency] co-treated with [the compound co-treated with Blood Glucose]] results in decreased expression of BACH1 protein] (PMID 34217758)
- [Antagomirs results in decreased expression of MIR30C1 mRNA] inhibits the reaction [[the compound deficiency co-treated with the compound] results in decreased expression of BACH1 mRNA] (PMID 34217758)
- [Antagomirs results in decreased expression of MIR30C1 mRNA] inhibits the reaction [[the compound deficiency co-treated with the compound] results in decreased expression of BACH1 protein] (PMID 34217758)
- BACH1 protein inhibits the reaction [MIR30C1 mRNA promotes the reaction [[the compound deficiency co-treated with the compound] affects the localization of and results in increased activity of NFE2L2 protein]] (PMID 34217758)
- MIR30C1 mRNA promotes the reaction [[[the compound deficiency co-treated with Blood Glucose deficiency] co-treated with [the compound co-treated with Blood Glucose]] results in decreased expression of BACH1 mRNA] (PMID 34217758)
- MIR30C1 mRNA promotes the reaction [[[the compound deficiency co-treated with Blood Glucose deficiency] co-treated with [the compound co-treated with Blood Glucose]] results in decreased expression of BACH1 protein] (PMID 34217758)
- MIR30C1 mRNA promotes the reaction [[the compound deficiency co-treated with the compound] results in decreased expression of BACH1 mRNA] (PMID 34217758)
- MIR30C1 mRNA promotes the reaction [[the compound deficiency co-treated with the compound] results in decreased expression of BACH1 protein] (PMID 34217758)
- [[the compound deficiency co-treated with Blood Glucose deficiency] co-treated with [the compound co-treated with Blood Glucose]] results in decreased expression of BACH1 mRNA (PMID 34217758)
- [[the compound deficiency co-treated with Blood Glucose deficiency] co-treated with [the compound co-treated with Blood Glucose]] results in decreased expression of BACH1 protein (PMID 34217758)
- [the compound deficiency co-treated with the compound] results in decreased expression of BACH1 mRNA (PMID 34217758)
- [the compound deficiency co-treated with the compound] results in decreased expression of BACH1 protein (PMID 34217758)
- [the compound deficiency co-treated with Glucose deficiency] results in increased expression of BAD protein (PMID 17293559)
- Quercetin inhibits the reaction [the compound deficiency results in increased expression of BAD mRNA] (PMID 26476374)
- Tea inhibits the reaction [the compound deficiency results in decreased expression of BAD protein modified form] (PMID 29139225)
- Tea inhibits the reaction [the compound deficiency results in increased expression of BAD protein modified form] (PMID 29139225)
- [[the compound deficiency co-treated with Glucose deficiency] results in increased susceptibility to Carvedilol] which results in decreased expression of BAK1 mRNA (PMID 29122578)
- [the compound deficiency co-treated with Blood Glucose deficiency co-treated with Particulate Matter] results in decreased expression of BATF2 mRNA (PMID 33729688)
- (2-isopropyl-5-methylcyclohexyl) diphenylphosphine oxide inhibits the reaction [Apigenin inhibits the reaction [the compound deficiency results in decreased expression of BAX protein]] (PMID 31930969)
- 4-phenylbutyric acid inhibits the reaction [the compound deficiency results in increased expression of BAX protein] (PMID 25450231)
- [Apigenin co-treated with the compound deficiency] results in increased expression of BAX protein (PMID 31930969)
- Apigenin inhibits the reaction [the compound deficiency results in decreased expression of BAX protein] (PMID 31930969)
- HIF1A protein inhibits the reaction [Apigenin inhibits the reaction [the compound deficiency results in decreased expression of BAX protein]] (PMID 31930969)
- kaempferol inhibits the reaction [the compound deficiency results in decreased expression of BAX protein] (PMID 36940862)
- norwogonin inhibits the reaction [the compound deficiency results in increased expression of BAX mRNA] (PMID 33413359)
- norwogonin inhibits the reaction [the compound deficiency results in increased expression of BAX protein] (PMID 33413359)
- notoginsenoside R1 inhibits the reaction [[the compound co-treated with [the compound deficiency co-treated with Glucose deficiency]] results in increased expression of BAX protein] (PMID 25305180)
- [the compound co-treated with [the compound deficiency co-treated with Glucose deficiency]] results in increased expression of BAX protein (PMID 25305180)
- [the compound deficiency co-treated with Blood Glucose deficiency] results in increased expression of BAX protein (PMID 30611788)
- [the compound deficiency co-treated with Glucose deficiency] results in increased expression of BAX protein (PMID 23451161, 31935362, 33225685)
- protosappanin A inhibits the reaction [[the compound deficiency co-treated with Glucose deficiency] results in increased expression of BAX protein] (PMID 33225685)
- Quercetin inhibits the reaction [the compound deficiency results in decreased expression of BAX protein] (PMID 26476374)
- Quercetin inhibits the reaction [the compound deficiency results in increased expression of BAX mRNA] (PMID 26476374)
- Rutin inhibits the reaction [the compound deficiency results in increased expression of BAX mRNA] (PMID 33413359)
- Rutin inhibits the reaction [the compound deficiency results in increased expression of BAX protein] (PMID 33413359)
- sanggenone C inhibits the reaction [the compound deficiency results in increased expression of BAX protein] (PMID 28983604)
- Streptozocin promotes the reaction [[the compound deficiency co-treated with Blood Glucose deficiency] results in increased expression of BAX protein] (PMID 30611788)
- trigonelline inhibits the reaction [[the compound deficiency co-treated with Glucose deficiency] results in increased expression of BAX protein] (PMID 31935362)
- Trimetazidine inhibits the reaction [the compound deficiency results in increased expression of BAX mRNA] (PMID 25937560)
- [the compound deficiency co-treated with Blood Glucose deficiency co-treated with Particulate Matter] results in increased expression of BCAT1 mRNA (PMID 33729688)
- 15-Hydroxy-11 alpha,9 alpha-(epoxymethano)prosta-5,13-dienoic Acid inhibits the reaction [notoginsenoside R1 inhibits the reaction [[the compound co-treated with [the compound deficiency co-treated with Glucose deficiency]] results in decreased expression of BCL2 protein]] (PMID 25305180)
- (2-isopropyl-5-methylcyclohexyl) diphenylphosphine oxide inhibits the reaction [Apigenin inhibits the reaction [the compound deficiency results in increased expression of BCL2 protein]] (PMID 31930969)
- Apigenin inhibits the reaction [the compound deficiency results in increased expression of BCL2 protein] (PMID 31930969)
- cardamonin inhibits the reaction [[the compound deficiency co-treated with Blood Glucose deficiency] results in decreased expression of BCL2 protein] (PMID 28966130)
- ginsenoside Rg1 inhibits the reaction [the compound deficiency results in decreased expression of BCL2 protein] (PMID 26593335)
- HIF1A protein inhibits the reaction [Apigenin inhibits the reaction [the compound deficiency results in increased expression of BCL2 protein]] (PMID 31930969)
- Isoflurane promotes the reaction [the compound deficiency results in increased expression of BCL2 protein] (PMID 16249675)
- kaempferol inhibits the reaction [the compound deficiency results in increased expression of BCL2 protein] (PMID 36940862)
- norwogonin inhibits the reaction [the compound deficiency results in decreased expression of BCL2 mRNA] (PMID 33413359)
- norwogonin inhibits the reaction [the compound deficiency results in decreased expression of BCL2 protein] (PMID 33413359)
- notoginsenoside R1 inhibits the reaction [[the compound co-treated with [the compound deficiency co-treated with Glucose deficiency]] results in decreased expression of BCL2 protein] (PMID 25305180)
- [the compound co-treated with [the compound deficiency co-treated with Glucose deficiency]] results in decreased expression of BCL2 protein (PMID 25305180)
- [the compound deficiency co-treated with Blood Glucose deficiency] results in decreased expression of BCL2 protein (PMID 24058562, 28966130, 30611788)
- [the compound deficiency co-treated with Glucose deficiency] affects the expression of BCL2 mRNA (PMID 23637816)
- [the compound deficiency co-treated with Glucose deficiency] results in decreased expression of BCL2 protein (PMID 31935362)
- Phenylephrine inhibits the reaction [the compound deficiency results in decreased expression of BCL2 mRNA] (PMID 11042672)
- Phenylephrine inhibits the reaction [the compound deficiency results in decreased expression of BCL2 protein] (PMID 11042672)
- Quercetin inhibits the reaction [the compound deficiency results in decreased expression of BCL2 mRNA] (PMID 26476374)
- Quercetin inhibits the reaction [the compound deficiency results in increased expression of BCL2 protein] (PMID 26476374)
- Resveratrol inhibits the reaction [the compound results in increased expression of BCL2 protein] (PMID 22148982)
- Rutin inhibits the reaction [the compound deficiency results in decreased expression of BCL2 mRNA] (PMID 33413359)
- Rutin inhibits the reaction [the compound deficiency results in decreased expression of BCL2 protein] (PMID 33413359)
- sanggenone C inhibits the reaction [the compound deficiency results in decreased expression of BCL2 protein] (PMID 28983604)
- sodium bisulfide inhibits the reaction [[the compound deficiency co-treated with Blood Glucose deficiency] results in decreased expression of BCL2 protein] (PMID 24058562)
- Streptozocin promotes the reaction [[the compound deficiency co-treated with Blood Glucose deficiency] results in decreased expression of BCL2 protein] (PMID 30611788)
- Tea inhibits the reaction [the compound deficiency results in decreased expression of BCL2 protein] (PMID 29139225)
- trigonelline inhibits the reaction [[the compound deficiency co-treated with Glucose deficiency] results in decreased expression of BCL2 protein] (PMID 31935362)
- Trimetazidine inhibits the reaction [the compound deficiency results in decreased expression of BCL2 mRNA] (PMID 25937560)
- Valproic Acid inhibits the reaction [the compound deficiency results in increased expression of BCL2 protein] (PMID 22711276)
- Vorinostat inhibits the reaction [the compound deficiency results in increased expression of BCL2 protein] (PMID 22711276)
- BCL2L1 protein results in decreased susceptibility to [the compound deficiency co-treated with Glucose deficiency] (PMID 21124846)
- Phenylephrine inhibits the reaction [the compound deficiency results in decreased expression of BCL2L1 mRNA] (PMID 11042672)
- Phenylephrine inhibits the reaction [the compound deficiency results in decreased expression of BCL2L1 protein] (PMID 11042672)
- [dan-shen root extract co-treated with Andrographis paniculata extract] inhibits the reaction [[the compound deficiency co-treated with Blood Glucose deficiency co-treated with Particulate Matter] results in decreased expression of BCL2L11 mRNA] (PMID 33729688)
- [the compound deficiency co-treated with Blood Glucose deficiency co-treated with Particulate Matter] results in decreased expression of BCL2L11 mRNA (PMID 33729688)
- ifenprodil inhibits the reaction [[the compound deficiency co-treated with Carbon Dioxide] results in decreased expression of BDNF protein] (PMID 24718106)
- Lovastatin inhibits the reaction [[the compound deficiency co-treated with Carbon Dioxide] results in decreased expression of BDNF protein] (PMID 24718106)
- [the compound deficiency co-treated with Blood Glucose deficiency] results in decreased expression of BDNF protein (PMID 34174262)
- [the compound deficiency co-treated with Carbon Dioxide] results in decreased expression of BDNF protein (PMID 24718106)
- panaxydol inhibits the reaction [the compound deficiency results in decreased expression of BDNF mRNA] (PMID 18541227)
- panaxydol inhibits the reaction [the compound deficiency results in decreased secretion of BDNF protein] (PMID 18541227)
- Prasugrel Hydrochloride inhibits the reaction [[the compound deficiency co-treated with Blood Glucose deficiency] results in decreased expression of BDNF protein] (PMID 34174262)
- sanggenone C inhibits the reaction [the compound deficiency results in decreased expression of BECN1 mRNA] (PMID 28983604)
- Quercetin inhibits the reaction [the compound deficiency results in increased expression of BLM mRNA] (PMID 26476374)
- [the compound deficiency co-treated with Blood Glucose deficiency co-treated with Particulate Matter] results in increased expression of BLTP3B mRNA (PMID 33729688)
- [the compound deficiency co-treated with Blood Glucose deficiency co-treated with Particulate Matter] results in increased expression of BMAL1 mRNA (PMID 33729688)
- Quercetin inhibits the reaction [the compound deficiency results in increased expression of BMP2 mRNA] (PMID 26476374)
- Tea inhibits the reaction [the compound deficiency results in increased expression of BNIP3 protein] (PMID 29139225)
- Quercetin inhibits the reaction [the compound deficiency results in increased expression of BRCA2 mRNA] (PMID 26476374)
- [dan-shen root extract co-treated with Andrographis paniculata extract] inhibits the reaction [[the compound deficiency co-treated with Blood Glucose deficiency co-treated with Particulate Matter] results in decreased expression of BST2 mRNA] (PMID 33729688)
- [the compound deficiency co-treated with Blood Glucose deficiency co-treated with Particulate Matter] results in decreased expression of BST2 mRNA (PMID 33729688)
- [dan-shen root extract co-treated with Andrographis paniculata extract] inhibits the reaction [[the compound deficiency co-treated with Blood Glucose deficiency co-treated with Particulate Matter] results in decreased expression of BUB1 mRNA] (PMID 33729688)
- [the compound deficiency co-treated with Blood Glucose deficiency co-treated with Particulate Matter] results in decreased expression of BUB1 mRNA (PMID 33729688)
- [dan-shen root extract co-treated with Andrographis paniculata extract] inhibits the reaction [[the compound deficiency co-treated with Blood Glucose deficiency co-treated with Particulate Matter] results in decreased expression of BUB1B mRNA] (PMID 33729688)
- [the compound deficiency co-treated with Blood Glucose deficiency co-treated with Particulate Matter] results in decreased expression of BUB1B mRNA (PMID 33729688)
- [the compound deficiency co-treated with Blood Glucose deficiency co-treated with Particulate Matter] results in increased expression of C11H21ORF91 mRNA (PMID 33729688)
- [the compound deficiency co-treated with Blood Glucose deficiency co-treated with Particulate Matter] results in decreased expression of C16H10ORF71 mRNA (PMID 33729688)
- [the compound deficiency co-treated with Blood Glucose deficiency co-treated with Particulate Matter] results in decreased expression of C1QTNF7 mRNA (PMID 33729688)
- [the compound deficiency co-treated with Blood Glucose deficiency co-treated with Particulate Matter] results in decreased expression of C1R mRNA (PMID 33729688)
- [the compound deficiency co-treated with Blood Glucose deficiency co-treated with Particulate Matter] results in decreased expression of C1S mRNA (PMID 33729688)
- [the compound deficiency co-treated with Blood Glucose deficiency co-treated with Particulate Matter] results in increased expression of C3H11ORF96 mRNA (PMID 33729688)
- [the compound deficiency co-treated with Blood Glucose deficiency co-treated with Particulate Matter] results in decreased expression of C4A mRNA (PMID 33729688)
- [the compound deficiency co-treated with Blood Glucose deficiency co-treated with Particulate Matter] results in increased expression of C5AR1 mRNA (PMID 33729688)
- [the compound deficiency co-treated with Blood Glucose deficiency co-treated with Particulate Matter] results in decreased expression of CACNA1C mRNA (PMID 33729688)
- EPAS1 protein affects the reaction [the compound deficiency results in increased expression of CACNA1H mRNA] (PMID 12679337)
- [the compound deficiency co-treated with Blood Glucose deficiency co-treated with Particulate Matter] results in increased expression of CACNA1I mRNA (PMID 33729688)
- CALM2 protein results in decreased susceptibility to [the compound deficiency co-treated with Glucose deficiency] (PMID 21124846)
- CALY protein results in decreased susceptibility to [the compound deficiency co-treated with Glucose deficiency] (PMID 21124846)
- ifenprodil inhibits the reaction [[the compound deficiency co-treated with Carbon Dioxide] results in increased expression of CAMK2B protein] (PMID 24718106)
- Lovastatin inhibits the reaction [[the compound deficiency co-treated with Carbon Dioxide] results in increased expression of CAMK2B protein] (PMID 24718106)
- [the compound deficiency co-treated with Blood Glucose deficiency co-treated with Particulate Matter] results in increased expression of CAMK2B mRNA (PMID 33729688)
- [the compound deficiency co-treated with Carbon Dioxide] results in increased expression of CAMK2B protein (PMID 24718106)
- [the compound deficiency co-treated with Blood Glucose deficiency co-treated with Particulate Matter] results in increased expression of CAMP mRNA (PMID 33729688)
- 2-(4-methoxyphenyl)ethyl-2-acetamido-2-deoxyglucopyranoside inhibits the reaction [[the compound co-treated with Glucose deficiency] results in increased expression of CAPN1 protein] (PMID 24726522)
- [the compound co-treated with Glucose deficiency] results in increased expression of CAPN1 protein (PMID 24726522)
- [the compound deficiency co-treated with Blood Glucose deficiency co-treated with Particulate Matter] results in decreased expression of CAPN6 mRNA (PMID 33729688)
- [the compound deficiency co-treated with Blood Glucose deficiency co-treated with Particulate Matter] results in increased expression of CAR12 mRNA (PMID 33729688)
- [the compound deficiency co-treated with Blood Glucose deficiency co-treated with Particulate Matter] results in increased expression of CARMIL2 mRNA (PMID 33729688)
- [dan-shen root extract co-treated with Andrographis paniculata extract] inhibits the reaction [[the compound deficiency co-treated with Blood Glucose deficiency co-treated with Particulate Matter] results in increased expression of CASP1 mRNA] (PMID 33729688)
- [dan-shen root extract co-treated with Andrographis paniculata extract] inhibits the reaction [[the compound deficiency co-treated with Blood Glucose deficiency co-treated with Particulate Matter] results in increased expression of CASP1 protein] (PMID 33729688)
- diosmetin inhibits the reaction [[the compound deficiency co-treated with Glucose deficiency] results in increased expression of CASP1 protein modified form] (PMID 35191607)
- [the compound deficiency co-treated with Blood Glucose deficiency co-treated with Particulate Matter] results in increased expression of CASP1 mRNA (PMID 33729688)
- [the compound deficiency co-treated with Blood Glucose deficiency co-treated with Particulate Matter] results in increased expression of CASP1 protein (PMID 33729688)
- [the compound deficiency co-treated with Blood Glucose deficiency] results in increased expression of CASP1 mRNA (PMID 26464617)
- [the compound deficiency co-treated with Blood Glucose deficiency] results in increased expression of CASP1 protein (PMID 26464617)
- [the compound deficiency co-treated with Glucose deficiency] results in increased expression of CASP1 protein modified form (PMID 35191607)
- Resveratrol inhibits the reaction [[the compound deficiency co-treated with Blood Glucose deficiency] results in increased expression of CASP1 mRNA] (PMID 26464617)
- Resveratrol inhibits the reaction [[the compound deficiency co-treated with Blood Glucose deficiency] results in increased expression of CASP1 protein] (PMID 26464617)
- 15-Hydroxy-11 alpha,9 alpha-(epoxymethano)prosta-5,13-dienoic Acid inhibits the reaction [notoginsenoside R1 inhibits the reaction [[the compound co-treated with [the compound deficiency co-treated with Glucose deficiency]] results in increased cleavage of CASP3 protein]] (PMID 25305180)
- 2-(2-amino-3-methoxyphenyl)-4H-1-benzopyran-4-one inhibits the reaction [naringin inhibits the reaction [[the compound deficiency co-treated with the compound] results in increased cleavage of and results in increased activity of CASP3 protein]] (PMID 25773745)
- 2-(4-morpholinyl)-8-phenyl-4H-1-benzopyran-4-one inhibits the reaction [2-chloro-N(6)cyclopentyladenosine inhibits the reaction [[the compound deficiency co-treated with Glucose deficiency] results in increased activity of CASP3 protein]] (PMID 17293559)
- 2-(4-morpholinyl)-8-phenyl-4H-1-benzopyran-4-one inhibits the reaction [LY 379268 inhibits the reaction [[the compound deficiency co-treated with Glucose deficiency] results in increased activity of CASP3 protein]] (PMID 17293559)
- 2-(4-morpholinyl)-8-phenyl-4H-1-benzopyran-4-one inhibits the reaction [naringin inhibits the reaction [[the compound deficiency co-treated with the compound] results in increased cleavage of and results in increased activity of CASP3 protein]] (PMID 25773745)
- 2-(4-morpholinyl)-8-phenyl-4H-1-benzopyran-4-one inhibits the reaction [trigonelline inhibits the reaction [[the compound deficiency co-treated with Glucose deficiency] results in increased activity of CASP3 protein]] (PMID 31935362)
- 2-chloro-N(6)cyclopentyladenosine inhibits the reaction [[the compound deficiency co-treated with Glucose deficiency] results in increased activity of CASP3 protein] (PMID 17293559)
- (2-isopropyl-5-methylcyclohexyl) diphenylphosphine oxide inhibits the reaction [[Apigenin co-treated with the compound deficiency] results in increased expression of CASP3 protein modified form] (PMID 31930969)
- 4-phenylbutyric acid inhibits the reaction [the compound deficiency results in increased expression of CASP3 protein] (PMID 25450231)
- [Antagomirs results in decreased expression of MIR205 mRNA] inhibits the reaction [[the compound deficiency co-treated with Blood Glucose deficiency] results in increased expression of CASP3 protein modified form] (PMID 34078833)
- [Antagomirs results in decreased expression of MIR205 mRNA] promotes the reaction [Remifentanil inhibits the reaction [[the compound co-treated with Dithionite] results in increased expression of CASP3 protein modified form]] (PMID 34078833)
- [Antagomirs results in decreased expression of MIR205 mRNA] promotes the reaction [Remifentanil inhibits the reaction [[the compound deficiency co-treated with Blood Glucose deficiency] results in increased expression of CASP3 protein modified form]] (PMID 34078833)
- [Antagomirs results in decreased expression of MIR30C1 mRNA] promotes the reaction [[the compound deficiency co-treated with the compound] results in increased activity of CASP3 protein] (PMID 34217758)
- Antigen-Antibody Complex inhibits the reaction [[the compound deficiency co-treated with Glucose deficiency] results in increased activity of CASP3 protein] (PMID 29702141)
- [Apigenin co-treated with the compound deficiency] results in increased expression of CASP3 protein modified form (PMID 31930969)
- [Blood Glucose deficiency co-treated with the compound deficiency] results in increased cleavage of CASP3 protein (PMID 27693381)
- [Blood Glucose deficiency co-treated with the compound deficiency] results in increased expression of CASP3 mRNA (PMID 25322861)

Compound: Oxygen (MeSH D010100)
